Asn(-b1)GlcNAc(4-b1)GlcNAc(4-b1)Man[(6-a1)Man[(6-a1)Man(2-a1)Man](3-a1)Man(2-a1)Man](3-a1)Man(2-a1)Man(2-a1)Man(3-a1)Glc (cpd30166) in ModelSEED biochemistry

Formed in:
- H2O + Asn(-b1)GlcNAc(4-b1)GlcNAc(4-b1)Man[(6-a1)Man[(6-a1)Man(2-a1)Man](3-a1)Man(2-a1)Man](3-a1)Man(2-a1)Man(2-a1)Man(3-a1)Glc(3-a1)Glc <=> alpha-D-Glucose + Asn(-b1)GlcNAc(4-b1)GlcNAc(4-b1)Man[(6-a1)Man[(6-a1)Man(2-a1)Man](3-a1)Man(2-a1)Man](3-a1)Man(2-a1)Man(2-a1)Man(3-a1)Glc (rxn35303)
- H2O + Asn(-b1)GlcNAc(4-b1)GlcNAc(4-b1)Man[(6-a1)Man[(6-a1)Man(2-a1)Man](3-a1)Man(2-a1)Man](3-a1)Man(2-a1)Man(2-a1)Man(3-a1)Glc(3-a1)Glc <=> beta-D-Glucose + Asn(-b1)GlcNAc(4-b1)GlcNAc(4-b1)Man[(6-a1)Man[(6-a1)Man(2-a1)Man](3-a1)Man(2-a1)Man](3-a1)Man(2-a1)Man(2-a1)Man(3-a1)Glc (rxn35304)
Consumed in:
- H2O + Asn(-b1)GlcNAc(4-b1)GlcNAc(4-b1)Man[(6-a1)Man[(6-a1)Man(2-a1)Man](3-a1)Man(2-a1)Man](3-a1)Man(2-a1)Man(2-a1)Man(3-a1)Glc <=> alpha-D-Glucose + Asn(-b1)GlcNAc(4-b1)GlcNAc(4-b1)Man[(6-a1)Man[(6-a1)Man(2-a1)Man](3-a1)Man(2-a1)Man](3-a1)Man(2-a1)Man(2-a1)Man (rxn35305)
- H2O + Asn(-b1)GlcNAc(4-b1)GlcNAc(4-b1)Man[(6-a1)Man[(6-a1)Man(2-a1)Man](3-a1)Man(2-a1)Man](3-a1)Man(2-a1)Man(2-a1)Man(3-a1)Glc <=> beta-D-Glucose + Asn(-b1)GlcNAc(4-b1)GlcNAc(4-b1)Man[(6-a1)Man[(6-a1)Man(2-a1)Man](3-a1)Man(2-a1)Man](3-a1)Man(2-a1)Man(2-a1)Man (rxn35306)